Ibuprofen Metabolism Pathway
Source: PathBank, through Pathway Commons. Organism: Homo sapiens.
These relations were computed from reaction records, so a cited paper may support only one of the underlying steps.

Relations between its molecules:
CYP2C19 catalyses a step that precedes the step catalysed by CYP2C9 [PMID 28478157, 31629065].
CYP2C8 catalyses a step that precedes the step catalysed by CYP2C9 [PMID 15155557, 17286541, 28478157, 31629065].
UDP-alpha-D-glucuronic acid is consumed under control of DNAJB11, ERP29, HSPA5, PDIA2, PDIA4, PDIA6, PPIB, SDF2L1, UGT1A1, UGT1A10, UGT1A3, UGT1A9, UGT2B4, UGT2B7.
3-Hydroxyibuprofen is consumed under control of CYP2C9.
ibuprofen is consumed under control of CYP2C19, CYP3A4, DNAJB11, ERP29, HSPA5, PDIA2, PDIA4, PDIA6, PPIB, SDF2L1; CYP2C8 [PMID 15289789, 15606441, 18694831]; CYP2C9 [PMID 12152005, 12464242, 15289789, 17681167, 18694831, 37406757]; UGT1A10 [PMID 15117964]; UGT1A1, UGT1A9, UGT2B4 [PMID 15843492]; UGT1A3 [PMID 15117964, 15843492]; UGT2B7 [PMID 8423545, 8517101, 15843492].
UDP-alpha-D-glucuronic acid is used to produce UDP.
3-Hydroxyibuprofen is used to produce carboxyibuprofen, hydrogen peroxide.
ibuprofen is used to produce 1-Hydroxyibuprofen, 2-hydroxyibuprofen, 3-Hydroxyibuprofen, UDP.
Each of CYP2C19, CYP2C8 controls production of 2-hydroxyibuprofen, 3-Hydroxyibuprofen.
CYP2C9 controls production of 2-hydroxyibuprofen, 3-Hydroxyibuprofen, carboxyibuprofen; hydrogen peroxide [PMID 25061110].
CYP3A4 controls production of 2-hydroxyibuprofen.
Each of DNAJB11, ERP29, HSPA5, PDIA2, PDIA4, PDIA6, PPIB, SDF2L1 controls production of UDP.
UGT1A1 controls production of UDP [PMID 1339448, 3082969, 4639028, 6654901, 6796486, 8027054 and 2 more].
UGT1A10 controls production of UDP [PMID 18052085, 19545173, 27556486].
Each of UGT1A3, UGT1A9 controls production of UDP [PMID 8687483, 12433823, 14570768, 15135306, 16258079].
Each of UGT2B4, UGT2B7 controls production of UDP [PMID 8687483, 16258079].
UDP-alpha-D-glucuronic acid reacts with ibuprofen.
Each of SLC22A6, SLC22A8 controls transport of the chemical ibuprofen.
Found in complexes with one another: DNAJB11, ERP29, HSPA5, PDIA2, PDIA4, PDIA6, PPIB, SDF2L1, UGT1A1.

Genes (20): CYP2C19, CYP2C8, CYP2C9, CYP3A4, DNAJB11, ERP29, HSPA5, PDIA2, PDIA4, PDIA6, PPIB, SDF2L1, SLC22A6, SLC22A8, UGT1A1, UGT1A10, UGT1A3, UGT1A9, UGT2B4, UGT2B7
Small molecules (8): 1-Hydroxyibuprofen; 2-hydroxyibuprofen; 3-Hydroxyibuprofen; UDP; UDP-alpha-D-glucuronic acid; carboxyibuprofen; hydrogen peroxide; ibuprofen